INPP5K, inositol polyphosphate-5-phosphatase K (Homo sapiens)
============================================================

Lipid-related gene in the LIPID MAPS Proteome Database (LMP002367). Gene ID 51763. UniProt Q9BT40.

Synonyms: PPS; SKIP
Map Location: 17p13.3
EC Number: 3.1.3.56
Summary: This gene encodes a protein with 5-phosphatase activity toward polyphosphate inositol. The protein localizes to the cytosol in regions lacking actin stress fibers. It is thought that this protein may negatively regulate the actin cytoskeleton. Alternatively spliced transcript variants encoding different isoforms have been identified. [provided by RefSeq, Oct 2008]
Catalytic Activity: D-myo-inositol 1,4,5-trisphosphate + H(2)O = myo-inositol 1,4-bisphosphate + phosphate.
Function: Inositol 5-phosphatase which acts on inositol 1,4,5- trisphosphate, inositol 1,3,4,5-tetrakisphosphate, phosphatidylinositol 4,5-bisphosphate and phosphatidylinositol 3,4,5-trisphosphate. Has 6-fold higher affinity for phosphatidylinositol 4,5-bisphosphate than for inositol 1,4,5- trisphosphate. May negatively regulate assembly of the actin cytoskeleton.
Similarity: Belongs to the inositol 1,4,5-trisphosphate 5- phosphatase type II family.
Subcellular Location: Endoplasmic reticulum . Note=Following stimulation with EGF, translocates to membrane ruffles.
Tissue Specificity: Ubiquitously expressed with highest levels in skeletal muscle, heart and kidney.
KEGG pathways: Insulin signaling pathway
BioCyc pathways: 1D-myo-inositol hexakisphosphate biosynthesis II (mammalian)
Reactome pathways: Synthesis of PIPs at the plasma membrane
GO function: inositol-1,3,4,5-tetrakisphosphate 5-phosphatase activity (IEA); inositol-1,4,5-trisphosphate 5-phosphatase activity (IEA); inositol bisphosphate phosphatase activity (IDA); inositol-polyphosphate 5-phosphatase activity (IEA); inositol trisphosphate phosphatase activity (IDA); lipid phosphatase activity (NAS); phosphatidylinositol-3,4,5-trisphosphate 5-phosphatase activity (IDA); phosphatidylinositol phosphate 5-phosphatase activity (IMP); phosphatidylinositol trisphosphate phosphatase activity (IDA); vasopressin receptor activity (ISS)
GO process: actin cytoskeleton organization (NAS); cellular response to cAMP (ISS); cellular response to epidermal growth factor stimulus (IDA); cellular response to hormone stimulus (ISS); cellular response to insulin stimulus (IDA); cellular response to tumor necrosis factor (IDA); dephosphorylation (IDA); glucose homeostasis (ISS); G-protein coupled receptor signaling pathway (ISS); inositol phosphate dephosphorylation (IDA); in utero embryonic development (IEA); negative regulation by host of viral transcription (IDA); negative regulation of calcium ion transport (IDA); negative regulation of dephosphorylation (ISS); negative regulation of glucose transport (IDA); negative regulation of glycogen biosynthetic process (IDA); negative regulation of glycogen (starch) synthase activity (ISS); negative regulation of insulin receptor signaling pathway (IDA); negative regulation of MAP kinase activity (IDA); negative regulation of peptidyl-serine phosphorylation (IDA); negative regulation of peptidyl-threonine phosphorylation (IDA); negative regulation of protein kinase activity (IDA); negative regulation of protein kinase B signaling (IDA); negative regulation of protein phosphorylation (ISS); negative regulation of protein targeting to membrane (IDA); negative regulation of single stranded viral RNA replication via double stranded DNA intermediate (IDA); negative regulation of stress fiber assembly (IDA); negative regulation of transcription, DNA-templated (ISS); phosphatidylinositol biosynthetic process (TAS); phosphatidylinositol dephosphorylation (IDA); phospholipid metabolic process (TAS); positive regulation of renal water transport (ISS); positive regulation of transcription, DNA-templated (ISS); positive regulation of urine volume (ISS); protein targeting to plasma membrane (ISS); regulation of glycogen biosynthetic process (ISS); ruffle assembly (IDA); small molecule metabolic process (TAS)
GO component: cytoplasm (ISS); cytosol (IDA); endoplasmic reticulum (IDA); membrane (IDA); neuron projection (IDA); nucleus (IDA); perinuclear region of cytoplasm (IDA); plasma membrane (IDA); ruffle (IDA); ruffle membrane (IDA); trans-Golgi network (IDA)
Domains: Endonuclease/exonuclease/phosphatase; Inositol polyphosphate-related phosphatase